Possible Homo sapiens genes, matched automatically to the figure's text: TXNIP, NLRP3, GSDMD

Caption: The pyroptosis of acute kidney injury (AKI) signaling and protective effect of SalB through the nuclear factor erythroid-2 related factor 2 (Nrf2)/NLR family pyrin domain-containing 3 (NLRP3) pathway. I/R and H/R trigger pyroptotic cell death signaling, including upregulation of thioredoxin-interacting protein-thioredoxin1 (TXNIP) and suppression of Nrf2 expression, leads to NLRP3 oligomerization, ASC recruitment and subsequent caspase-1 activation. Fortunately, SalB treatment ameliorates AKI by regulating the Nrf2/NLRP3 pathway. The arrows represent promotion, while the inverted T represent inhibition. The effect of Salvianolic acid B (SalB) is shown in red.
Paper: Andrade-Oliveira Salvianolic Acid B Modulates Caspase-1–Mediated Pyroptosis in Renal Ischemia-Reperfusion Injury via Nrf2 Pathway. Yu Pang, et al. Front Pharmacol. 2020;11:541426. PMC7495093, F7
Pathway figure: Pyroptosis of acute kidney injury (AKI) signaling and protective effect of SalB through the nuclear factor erythroid-2 related factor 2 (Nrf2)/NLR family pyrin domain-containing 3 (NLRP3) pathway
